Leukotriene A4
Danio rerio, Comparative Toxicogenomics Database, MeSH D017572

Effects on cell and tissue processes:
- [[chromic chloride results in increased abundance of Chromium] which affects lipid metabolic process] which results in decreased abundance of Leukotriene A4, in Embryo, Nonmammalian (PMID 36727205)
- [[Potassium Dichromate results in increased abundance of Chromium] which affects lipid metabolic process] which results in decreased abundance of Leukotriene A4, in Embryo, Nonmammalian (PMID 36727205)
